# TauR - Rhodobacterales

Organism: Rhodobacterales
Source: RegPrecise 3
Regulator type: Transcription factor
Genomes: Silicibacter TM1040 (5 genes); Roseovarius nubinhibens ISM (6 genes); Silicibacter pomeroyi DSS-3 (6 genes); Rhodobacter sphaeroides 2.4.1 (8 genes); Jannaschia sp. CCS1 (7 genes); Loktanella vestfoldensis SKA53 (7 genes); Roseobacter sp. MED193 (8 genes); Roseovarius sp. 217 (8 genes); Paracoccus denitrificans PD1222 (10 genes)
Most common sites: CTGGACCTAT-(13)-CTGGCCCTAA, CTGGCACTAC-(12)-CTGGCCCTAA, TTGGACCTAA-(13)-CTGGACCTAT, CTGGCTCTAT-(13)-CTGGCCCTAT, CTGGTGTTAT-(13)-CTGGCCCTAT, TTGGACATAT-(13)-CTGGCCCTAT

Regulated gene orthologs, most conserved first:
- xsc (Sulfoacetaldehyde acetyltransferase (EC 2.3.3.15)): 8 of 9 genomes (TM1040_0155, ISM_10690, SPO3561, RSP_4011, Jann_2846, MED193_12208, ROS217_11936, Pden_1642)
- bisC (molybdopterin oxidoreductase Fe4S4 protein): 6 of 9 genomes (ISM_10700, SPO3559, Jann_1443, SKA53_00589, MED193_12228, ROS217_11926)
- hybA (4Fe-4S ferredoxin, iron-sulfur binding): 6 of 9 genomes (ISM_10705, SPO3558, Jann_1442, SKA53_00579, MED193_12233, ROS217_11916)
- dmsC (DMSO reductase anchor subunit (DmsC)): 6 of 9 genomes (ISM_10710, SPO3557, Jann_1441, SKA53_00574, MED193_12238, ROS217_11911)
- pta (Phosphate acetyltransferase (EC 2.3.1.8)): 5 of 9 genomes (ISM_10695, SPO3560, RSP_4009, Jann_2847, Pden_1640)
- tauZ (Probable sulfate exporter tauZ): 4 of 9 genomes (TM1040_0153, RSP_4010, MED193_12223, Pden_1641)
- tauE (Sulfite exporter): 3 of 9 genomes (TM1040_0154, SKA53_00599, MED193_12213)
- ackA (Acetate kinase (EC 2.7.2.1)): 3 of 9 genomes (SKA53_00594, MED193_12218, ROS217_11931)
- tauK (TRAP-type taurine transporter, periplasmatic component): 2 of 9 genomes (RSP_4016, Pden_1647)
- tauM (TRAP-type taurine transporter, small permease component): 2 of 9 genomes (RSP_4015, Pden_1646)
- tauL (TRAP-type taurine transporter, large permease component): 2 of 9 genomes (RSP_4014, Pden_1645)
- tauX (Putative small subunit of taurine dehydrogenase): 2 of 9 genomes (RSP_4013, Pden_1644)
- tauY (Taurine dehydrogenase, large subunit): 2 of 9 genomes (RSP_4012, Pden_1643)
- tauR (Taurine utilization regulator, GntR family): 2 of 9 genomes (SKA53_00604, Pden_4274)
- COG2128 (4-carboxymuconolactone decarboxylase domain/alkylhydroperoxidase AhpD family core domain protein): 1 of 9 genomes (TM1040_0152)
- tpa (Taurine--pyruvate aminotransferase (EC 2.6.1.77)): 1 of 9 genomes (SPO0673)
- COG161(BioA) (aminotransferase class-III): 1 of 9 genomes (Jann_2848)
- dadA (tauD?) (FAD dependent oxidoreductase/Sarcosine dehydrogenase (EC 1.5.99.1)): 1 of 9 genomes (Jann_2849)
- tpa2 (Taurine--pyruvate aminotransferase (EC 2.6.1.77)): 1 of 9 genomes (Pden_4273)

Biological process: Taurine utilization
Effector: Taurine
Regulator family: GntR/MocR
